Enzyme: hex-5-enoyl-[acyl-carrier protein] acetylenase
EC 1.14.19.40
Class: Oxidoreductases > Acting on paired donors, with incorporation or reduction of molecular oxygen > With oxidation of a pair of donors resulting in the reduction of O2 to two molecules of water
Systematic name: hex-5-enoyl-[acyl-carrier protein],reduced ferredoxin:oxygen oxidoreductase (5,6-dehydrogenating)
Also called: jamB (gene name)

Reaction
hex-5-enoyl-[acyl-carrier protein] + 2 reduced ferredoxin [iron-sulfur] cluster + O2 + 2 H+ = hex-5-ynoyl-[acyl-carrier protein] + 2 oxidized ferredoxin [iron-sulfur] cluster + 2 H2O

Substrates
hex-5-enoyl-[acyl-carrier protein]; reduced ferredoxin [iron-sulfur] cluster; O2; H+

Products
hex-5-ynoyl-[acyl-carrier protein]; oxidized ferredoxin [iron-sulfur] cluster; H2O

Comment
The enzyme, characterized from the marine cyanobacterium Moorea producens, is involved in production of the ion channel blocker jamaicamide A. It is specific for hexanoate or hex-5-enoate loaded onto a dedicated acyl-carrier protein (JamC), which is encoded by a gene in the same operon.

History
EC 1.14.19.40 created 2015

References
Zhu X et al. De novo biosynthesis of terminal alkyne-labeled natural products. Nat Chem Biol 11:115-20 (2015) PMID:25531891
